CGB5
Organism: Mus musculus

Receptors in cell-cell communication lists:
1. Lhcgr (Lutropin-choriogonadotropic hormone receptor): listed by Yuzwa 2016